apical cell membrane
Organism: Homo sapiens
Source: UniProt_location, locational category of intercellular communication
Parent category: plasma membrane

Members (244):
ABCB1, ABCB11, ABCB4, ABCC11, ABCC2, ABCC4, ABCC5, ABCG2, ABCG5, ABCG8, ACE2, ACY3, ADCY8, ADGRG2, AHCYL1, AJAP1, AJM1, AKR1A1, AMN, ANK2, ANO1, ANXA1, ANXA13, AQP10, AQP2, AQP5, AQP8, ARHGEF18, ASIC5, ATP12A, ATP1B1, ATP1B3, ATP2B2, ATP4A, ATP4B, ATP6V0A4, ATP6V1B1, ATP6V1B2, ATP6V1E1, ATP6V1G1, ATP8B1, BST2, CD300LG, CD36, CDHR2, CDHR5, CEACAM1, CEACAM20, CEACAM5, CEACAM6
CEACAM7, CFAP126, CFTR, CIB1, CLCA4, CLIC5, CNKSR3, CPO, CRB1, CRB2, CRB3, CSPG4, CTSB, CTSK, CTSL, CUBN, CYBRD1, DLG1, DLL1, DPEP1, DRAM2, DSTYK, DUOX1, DUOX2, ECRG4, EMP2, ENPP3, EZR, FOLR1, FXYD1, FZD3, FZD6, GABRP, GNAS, GP2, GPIHBP1, GPR143, HPN, HVCN1, IGSF5, IQGAP1, KCNC2, KCNE1, KCNE2, KCNK1, KCNQ1, KL, LCT, LRP2, MAL2
MFRP, MFSD4B, MGAM, MPDZ, MPP3, MREG, MSN, MTCL1, MUC1, MUC13, MUC20, NAALADL1, NHERF1, NHERF2, NHS, NOD1, NPC1L1, OTOA, OTOG, PALM2AKAP2, PALS1, PATJ, PDE4D, PDPN, PDZK1IP1, PKHD1, PLB1, PLET1, PLLP, PLPP1, PODXL, PRKG2, PROM1, PROM2, PTPRH, PTPRQ, RAB18, RHCG, RIPOR2, SAPCD2, SCNN1A, SCNN1B, SCNN1D, SCNN1G, SHANK2, SHROOM2, SHROOM3, SI, SIPA1L3, SLC11A2
SLC12A1, SLC12A3, SLC13A1, SLC13A2, SLC14A2, SLC15A1, SLC15A2, SLC16A1, SLC16A2, SLC17A1, SLC17A2, SLC17A4, SLC19A1, SLC1A1, SLC20A2, SLC22A1, SLC22A11, SLC22A12, SLC22A13, SLC22A2, SLC22A3, SLC22A4, SLC22A5, SLC22A7, SLC26A11, SLC26A2, SLC26A3, SLC26A4, SLC26A6, SLC26A7, SLC28A1, SLC29A1, SLC29A2, SLC29A4, SLC2A5, SLC2A7, SLC2A9, SLC31A1, SLC34A1, SLC34A2, SLC34A3, SLC36A1, SLC39A10, SLC39A14, SLC39A3, SLC39A4, SLC39A6, SLC39A8, SLC3A1, SLC3A2
SLC43A1, SLC44A4, SLC46A1, SLC47A1, SLC47A2, SLC4A10, SLC4A2, SLC4A5, SLC4A7, SLC4A8, SLC52A3, SLC5A1, SLC5A10, SLC5A11, SLC5A12, SLC5A2, SLC5A3, SLC5A6, SLC5A8, SLC67A1, SLC6A14, SLC6A19, SLC6A20, SLC6A8, SLC7A13, SLC7A5, SLC7A9, SLC9A2, SLC9A3, SLC9A4, SLC9A8, SLC9B2, SLCO2B1, SORBS2, SPEF1, STX3, TMEM114, TMEM174, TMEM30A, TRPM6, TRPV4, TRPV5, UMOD, ZMYND10